Data on one enzyme class from the literature (BRENDA)
Reaction: (Glcbeta(1-2))n + H2O = (Glcbeta(1-2))n-m + (Glcbeta(1-2))m
Substrates and products in Acremonium sp.: cyclic 1,2-beta-D-glucan + H2O -> sophorose (not laminaran, curdlan, carboxymethyl-cellulose; product: 56% yield) [Kitahata 1987]
Localisation in Acremonium sp.: extracellular [Kitahata 1987]
Molecular weight in Acremonium sp.: 36000 Da (SDS-PAGE) [Kitahata 1987]
pH optimum in Acremonium sp.: 4-4.5 [Kitahata 1987]
pH stability in Acremonium sp.: 5.5-8 (40°C, 2 h) [Kitahata 1987]
Thermal stability in Acremonium sp.: 40 °C (stable below, 2 h, 20 mM acetate buffer) [Kitahata 1987]
Natural substrates and products in Aspergillus auratus / Aspergillus aureolatus / Aspergillus quadricinctus / Aspergillus sydowii / Aspergillus unguis / Beauveria bassiana / Fusarium oxysporum / Penicillium brefeldianum / Penicillium melinii / Penicillium parvum / Penicillium quadrilineatum / Talaromyces funiculosus / Talaromyces verruculosus: beta-1,2-glucan + H2O -> oligosaccharides (product: beta-1,2-linked, including sophorose) [Reese 1961]
pH optimum in Aspergillus auratus / Aspergillus aureolatus / Aspergillus quadricinctus / Aspergillus sydowii / Aspergillus unguis / Beauveria bassiana / Fusarium oxysporum / Penicillium brefeldianum / Penicillium melinii / Penicillium parvum / Penicillium quadrilineatum / Talaromyces funiculosus / Talaromyces verruculosus: 4 [Reese 1961]
pH range in Aspergillus auratus / Aspergillus aureolatus / Aspergillus quadricinctus / Aspergillus sydowii / Aspergillus unguis / Beauveria bassiana / Fusarium oxysporum / Penicillium brefeldianum / Penicillium melinii / Penicillium parvum / Penicillium quadrilineatum / Talaromyces funiculosus / Talaromyces verruculosus: 2.8-7 (at pH 7.0 activity very low, at pH 2.8 25% of optimum) [Reese 1961]
Temperature optimum in Aspergillus auratus / Aspergillus aureolatus / Aspergillus quadricinctus / Aspergillus sydowii / Aspergillus unguis / Beauveria bassiana / Fusarium oxysporum / Penicillium brefeldianum / Penicillium melinii / Penicillium parvum / Penicillium quadrilineatum / Talaromyces funiculosus / Talaromyces verruculosus: 60 °C [Reese 1961]
Temperature range in Aspergillus auratus / Aspergillus aureolatus / Aspergillus quadricinctus / Aspergillus sydowii / Aspergillus unguis / Beauveria bassiana / Fusarium oxysporum / Penicillium brefeldianum / Penicillium melinii / Penicillium parvum / Penicillium quadrilineatum / Talaromyces funiculosus / Talaromyces verruculosus: 40-60 °C (activity rises over range) [Reese 1961]
Substrates and products in Chitinophaga arvensicola: cyclic 1,2-beta-D-glucan + H2O -> oligosaccharides (product: beta-1,2-linked with small amount of glucose) [Mendoza 1983]
Localisation in Chitinophaga arvensicola: intracellular (highly bound) [Mendoza 1983]
pH optimum in Chitinophaga arvensicola: 6.5 [Mendoza 1983]
Temperature optimum in Chitinophaga arvensicola: 35 °C [Mendoza 1983]
Purification in Chitinophaga arvensicola: partially [Mendoza 1983]

Enzyme: EC 3.2.1.71: glucan endo-1,2-beta-glucosidase.
Class: Hydrolases > Glycosylases > Glycosidases, i.e. enzymes that hydrolyse O- and S-glycosyl compounds
Protein in Acremonium sp.: studied in [Kitahata 1987]
Protein in Aspergillus auratus / Aspergillus aureolatus / Aspergillus quadricinctus / Aspergillus sydowii / Aspergillus unguis / Beauveria bassiana / Fusarium oxysporum / Penicillium brefeldianum / Penicillium melinii / Penicillium parvum / Penicillium quadrilineatum / Talaromyces funiculosus / Talaromyces verruculosus: studied in [Reese 1961]
Protein in Chitinophaga arvensicola: studied in [Mendoza 1983]

References:
[Reese 1961] Reese, E.T.; Parrish, F.W.; Mandels, M. beta-D-1,2-Glucanases in fungi (1961), Can. J. Microbiol., 7, 309-317.
[Kitahata 1987] Kitahata, S.; Edagawa, S. Cyclic (1,2)-beta-D-glucan-hydrolyzing enzymes from Acremonium sp.15. Purification and some properties of endo-(1,2)-beta-D-glucanase and beta-D-glucosidase (1987), Agric. Biol. Chem., 51, 2701-2708.
[Mendoza 1983] Mendoza, N.S.; Amemura, A. (1,2)-beta-D-Glucan-hydrolyzing enzymes in Cytophaga arvensicola: partial purification an some properties of endo-(1,2)-beta-glucanase and beta-D-glucosidase specific for (1,2)-and (1,3)-linkages (1983), J. Ferment. Technol., 61, 473-481.